Organism: Homo sapiens
Source: PhosphoSitePlus disease-associated sites

Proteins with increased modification (2):
- AKT1 (AKT serine/threonine kinase 1): S473-p increased; PMID 22975685
- PHF20 (PHD finger protein 20): S291-p increased; PMID 22975685

Disease: urethral cancer
